Organism: Rattus norvegicus
Source: miRTarBase
Content: experimentally tested microRNA to target interactions; genes are those of the organism named

Weak evidence from qRT-PCR, PMID 26476318 (1):
- Mef2a (myocyte enhancer factor 2a)

microRNA: dre-miR-1
